TM4SF19 (Homo sapiens): relations recorded in Comparative Toxicogenomics Database
This database curates links between chemicals and genes. Its gene-to-gene pairs are inferred by rule, often only because both genes are linked to the same chemical, so the cited papers may not show a direct effect.

TM4SF19 has its expression controlled by TGFB1 [PMID 30165855]; TM4SF19-AS1 [PMID 33656867].
TM4SF19 is affected by 17beta-estradiol [PMID 30165855]; 2,2',4,4',5,5'-hexachlorobiphenyl [PMID 23146750]; 2,2',4,4'-Tetrabromodiphenyl ether [PMID 23146750]; 2-palmitoylglycerol [PMID 37199045]; 5-aza-2'-deoxycytidine [PMID 21856257]; Arsenic [PMID 25304211]; BKM120 [PMID 36139627]; CGP 52608 [PMID 28238834]; N(alpha)-methyl-L-tryptophan [PMID 31054353]; all-trans-retinoic acid [PMID 33167477]; benzo[a]pyrene [PMID 20064835, 27901495, 32234424]; bisphenol A [PMID 31601247]; cholesterol [PMID 26296894]; cisplatin [PMID 27392435]; copper(II) sulfate [PMID 19549813]; nickel sulfate [PMID 22714537]; phenobarbital [PMID 19159669]; rotenone [PMID 29955902]; silicon dioxide [PMID 25895662]; sotorasib [PMID 36139627]; temozolomide [PMID 31758290]; testosterone [PMID 33359661]; trametinib [PMID 36139627]; tungsten molecular entity [PMID 28666766].
TM4SF19 is in a complex with RORA.